Caption: Pattern diagram of antibody–drug conjugates (ADC). Chemical linkers with labile bonds attach monoclonal antibodies to biologically active drugs. Internalized vesicles go through the endosome—lysosome pathway. Proteases digest the monoclonal antibody to release drugs (created with Biorender).
Paper: A Comparative and Comprehensive Review of Antibody Applications in the Treatment of Lung Disease. Yuefeng Wu, et al. Life (Basel). 2022 Jan;12(1):130. PMC8778790, F5
Pathway figure: Comparative and Comprehensive Review of Antibody Applications in the Treatment of Lung Disease
